# SLC6A5 mutation
KEGG variant 9152v1, Homo sapiens
Type: Loss of function
Gene: SLC6A5  sodium- and chloride-dependent glycine transporter 2 isoform 1

[Variations]
  mutations; OmimVar: 604159

[Networks]
  Neuroactive ligand signaling (nt06544)

[Diseases]
  Hyperekplexia (H00769)

[References]
  Rees MI et al. Mutations in the gene encoding GlyT2 (SLC6A5) define a presynaptic component of human startle disease. Nat Genet 38:801-6 (2006) PMID:16751771
